PPM1E: pathway-derived functional interactions
Reactome functional interaction network. Organism: Homo sapiens.

- PPM1E acts on [catalysis] CAMK4.
- PPM1E is functionally linked, without direction, to [same reaction] CALM3.